Kinase: FGFR3 (fibroblast growth factor receptor 3)
Organism: Homo sapiens
Source: PhosphoSitePlus kinase-substrate dataset
Notation: residue and position, then seven residues on each side, with modifiable residues in lower case

Substrates (8):
- CILK1 (ciliogenesis associated kinase 1): Y15 RQLGDGtyGsVLLGR in Pkinase (in vitro)
- CTNNB1 (catenin beta 1): Y142 AVVNLINyQDDAELA (in vivo and in vitro)
- FGFR3 (fibroblast growth factor receptor 3): Y724 ANCTHDLyMIMRECW in PK_Tyr_Ser-Thr (in vivo); Y648 DVHNLDyyKKTTNGR in PK_Tyr_Ser-Thr (in vitro); Y647 RDVHNLDyyKKTTNG in PK_Tyr_Ser-Thr (in vitro)
- GLO1 (glyoxalase I): Y136 GIAVPDVysACkRFE in Glyoxalase (in vivo)
- PTEN (phosphatase and tensin homolog): Y240 RREDKFMyFEFPQPL in PTEN_C2 (in vitro)
- RPS6KA3 (ribosomal protein S6 kinase A3): Y529 TITKTVEyLHAQGVV in Pkinase (in vivo and in vitro); Y488 DVyDDGKyVYVVTEL in Pkinase (in vitro)
- STAT1 (signal transducer and activator of transcription 1): Y701 DGPkGtGyIktELIs (in vitro)
- TET2 (tet methylcytosine dioxygenase 2): Y1902 TRISLVFyQHKSMNE in Tet_JBP (in vivo)
